MTMR2 (Homo sapiens): relations recorded in Comparative Toxicogenomics Database
Pathway Commons computed the links between genes from records about chemicals. Many just mean that two genes share a chemical or a treatment in the cited papers.

MTMR2 has its expression controlled by NOG [PMID 27188386].
MTMR2 has its state changed by AQP7 [PMID 11972053, 32406909]; AQP9 [PMID 11972053, 19341753, 32406909]; AS3MT [PMID 28537708, 32406909]; CTSL [PMID 23968587, 32406909]; GSTO1 [PMID 16930657, 32406909]; PNP [PMID 12928150, 19248796, 32406909]; SLCO1B1 [PMID 16479312, 32406909].
MTMR2 is affected by 1-nitropyrene [PMID 19041380]; Arsenic Trioxide [PMID 20458559]; aflatoxin B1 [PMID 27153756]; all-trans-retinoic acid [PMID 33167477]; aristolochic acid A [PMID 33212167]; arsenite(3-) [PMID 32406909]; butanal [PMID 26079696]; caffeine [PMID 35688186]; coumarin [PMID 35688186]; cyclosporin A [PMID 20106945, 25562108]; dorsomorphin [PMID 27188386]; doxorubicin [PMID 29803840]; ivermectin [PMID 32959892]; ketoconazole [PMID 36621641]; naphthoquinone [PMID 23811387]; nitrogen oxide [PMID 28151741]; rotenone [PMID 33512557]; sarin [PMID 19522546]; sodium arsenite [PMID 17879257]; tamoxifen [PMID 15849065]; valproic acid [PMID 23179753, 25979313, 26272509, 27188386].
MTMR2 is in a complex with G3BP1.